Reactions and enzymes of one metabolic pathway
- tryptophan 2-monooxygenase (EC 1.13.12.3): L-tryptophan + O2 = (indol-3-yl)acetamide + CO2 + H2O
   note: natural substrates
   ids: KEGG R00679; MetaCyc TRYPTOPHAN-2-MONOOXYGENASE-RXN; SABIO-RK 1059; BRENDA BR40465
-  (EC 3.5.1); amidase (EC 3.5.1.4) [Saccharomyces cerevisiae S288C AMD2; Arabidopsis thaliana AMI1, At4g34880]: indole-3-acetamide + H2O = indole-3-acetic acid + NH3
   note: natural substrates
   ids: KEGG R03096; MetaCyc RXNN-404; BRENDA BS140492
Gene names in square brackets are Swiss-Prot proteins with that EC number.

Pathway: indole-3-acetate biosynthesis III (bacteria) (MetaCyc pathway; reactions matched in BKMS-react)